EC 3.1.6.16: monomethyl-sulfatase (BRENDA)
Reaction: monomethyl sulfate + H2O = methanol + sulfate
Class: Hydrolases > Acting on ester bonds > Sulfuric-ester hydrolases

Protein in Hyphomicrobium sp.: MS 72, MS75, MS219, MS223 and MS 246, isolates from sewage sludge from an industrial sewage treatment plant and sediments from a landfill, tentatively identified as Hyphomicrobium sp. [Ghisalba 1983]
Substrates and products in Hyphomicrobium sp.: Monomethyl sulfate + H2O -> Methanol + sulfate [Ghisalba 1983]

References:
[Ghisalba 1983] Ghisalba, O.; Kuenzi, M. Biodegradation and utilization of monomethyl sulfate by specialized methylotrophs (1983), Experientia, 39, 1257-1263.